Possible Homo sapiens genes, matched automatically to the figure's text: EGFR, FLT3, CCNB1, PLK1, CCNB2, KDR, AR, KIT, PTGS2, SRC, SYK, ESR2, CYP1B1, CDK6, MMP2, PKN1, ALOX5, NTRK2, MMP9, MMP3, PTK2, ESR1, CDK2, GSK3B, CYP19A1, SIRT1, TERT, F2, HSD17B1, PIK3R1, AXL, AKT1, ALK, CDK1, IGF1R

Caption: Component (Luteolinidin)-target-pathway network diagram
Paper: Artemisia absinthium L. ethanol extract inhibits the growth of gastrointestinal cancer cells by inducing apoptosis and mitochondria-dependent pathway. Ting Li, et al. Front Oncol. 2025;15(NA). PMC12597748, F6
Pathway figure: Artemisia absinthium L. ethanol extract inhibits the growth of gastrointestinal cancer cells by inducing apoptosis and mitochondria-dependent pathway
